POGK: pathway-derived functional interactions
Reactome functional interaction network. Organism: Homo sapiens.

- POGK is acted on by [expression control] E2F1, ZNF263.